# NSE3

Organism: Saccharomyces cerevisiae S288C
Source: Gene Ontology annotations (SGD)

Targets (2):
- YKU70 (S000004897), ATP-dependent DNA helicase YKU70: target of SUMO transferase activity, direct assay, PMID 15738391
- SMC5 (S000005394), DNA repair ATPase SMC5: target of SUMO transferase activity, direct assay, PMID 15738391

Regulator gene: S000002696, Smc5-Smc6 complex subunit NSE3
